ARN1 (SGD:S000001032)
GO-CAM causal activity model. Organism: Saccharomyces cerevisiae S288C.

Annotated activities:
- ARN1 acts in siderophore transport [mutant phenotype: PMID 10802175]
- ARN1 has siderophore-iron transmembrane transporter activity [mutant phenotype: PMID 10802175]
Other statements:
- ARN1 (located in cell periphery) [high throughput direct assay: PMID 26928762]
- ARN1 (located in cytoplasm) [high throughput direct assay: PMID 22842922]
- ARN1 (located in cytoplasmic vesicle) [direct assay: PMID 10748025]
- ARN1 (located in endosome) [direct assay: PMID 17344478]
- ARN1 (located in fungal-type vacuole) [high throughput direct assay: PMID 26928762]
- ARN1 (located in nucleus) [high throughput direct assay: PMID 22842922]
- ARN1 (located in plasma membrane) [direct assay: PMID 15719020]